# Eukaryotic translation initiation factor 4F, EIF4A2 and EIF4G3 variant
Organism: Homo sapiens
Complex Portal accession: CPX-5636
Also called: eIF4F; Eukarytoic initiation factor eIF4F
Assembly: Heterotrimer

Eukaryotic translation initiation factor 4F (eIF4F) consists of three subunits, eIF4A, eIF4E, and eIF4G. Cap-dependent translation initiation commences with the binding of the cap structure (m7GTP) found at the 5 prime end of mRNA to eIF4E subunit. The eIF4F complex then loads mRNAs onto the 40S ribosomal subunit together with eIF3. Subunit eIF4A is an ATP-dependent RNA helicase involved in cap recognition and is required for mRNA binding to ribosome. eIF4G subunit serves as a scaffold for eIF4A and eIF4E subunits.

Properties: eIF4F complex assembly is partly coordinated by mTORC1 (CPX-503).

Gene Ontology: eukaryotic translation initiation factor 4F complex (GO:0016281); translation initiation factor activity (GO:0003743); translational initiation (GO:0006413)

Components:
EIF4G3 (Eukaryotic translation initiation factor 4 gamma 3, UniProt O43432), 1 copy
EIF4E (Eukaryotic translation initiation factor 4E, UniProt P06730), 1 copy
EIF4A2 (Eukaryotic initiation factor 4A-II, UniProt Q14240), 1 copy

EC: 3.6.4.13
Evidence: biological system reconstruction evidence based on inference from background scientific knowledge used in manual assertion (ECO:0005547)
References: PMID 19239892, PMID 29169064